7,8-dihydropterin-6-ylmethyl-1-(4-aminophenyl)-1-deoxy-5-[1-A-D-ribofuranosyl 5'-phosphate]-D-ribitol (cpd15848) in ModelSEED biochemistry

formula C23H31N6O12P, charge -2, mass 614.0

BiGG dhadrpr

Formed in:
- PRPP + 7,8-dihydropterin-6-ylmethyl-1-(4-aminophenyl)-1-deoxy-D-ribitol <=> PPi + 7,8-dihydropterin-6-ylmethyl-1-(4-aminophenyl)-1-deoxy-5-[1-A-D-ribofuranosyl 5'-phosphate]-D-ribitol (rxn10546)
Consumed in:
- ATP + 7,8-dihydropterin-6-ylmethyl-1-(4-aminophenyl)-1-deoxy-5-[1-A-D-ribofuranosyl 5'-phosphate]-D-ribitol <=> ADP + 7,8-dihydropterin-6-ylmethyl-1-(4-aminophenyl)-1-deoxy-5-[1-A-D-ribofuranosyl 5'-diphosphate]-D-ribitol (rxn10547)